MNXR110377: phosphoenolpyruvate:imino-D-erythrose-4-phosphate C-(1-carboxyvinyl)transferase (phosphate hydrolysing, 2-carboxy-2-oxoethyl-forming)

Reaction: H(+) + 4-amino-3,4-dideoxy-D-arabino-heptulosonate 7-phosphate + phosphate = Iminoerythrose 4-phosphate + phosphoenolpyruvate + H2O
Mass and charge balanced.
Compounds:
- H(+) (MNXM1; mnx:PROTON), H, charge 1, SMILES [H+]
- 4-amino-3,4-dideoxy-D-arabino-heptulosonate 7-phosphate (MNXM738054; chebi:194199), C7H12NO9P, charge -2, SMILES [NH3+][C@H](CC(=O)C(=O)[O-])[C@H](O)[C@H](O)COP(=O)([O-])[O-]
- phosphate (MNXM9; chebi:43474), HO4P, charge -2, SMILES [H]OP(=O)([O-])[O-]
- Iminoerythrose 4-phosphate (MNXM5412; keggC:C12215), C4H10NO6P, charge 0, SMILES N=C[C@H](O)[C@H](O)COP(=O)(O)O
- phosphoenolpyruvate (MNXM73; chebi:58702), C3H2O6P, charge -3, SMILES C=C(OP(=O)([O-])[O-])C(=O)[O-]
- H2O (WATER; mnx:WATER), H2O, charge 0, SMILES [H]O[H]
EC numbers: 2.5.1

The same reaction in each source database:
- KEGG R06591 (phosphoenolpyruvate:imino-D-erythrose-4-phosphate C-(1-carboxyvinyl)transferase (phosphate hydrolysing, 2-carboxy-2-oxoethyl-forming)): Iminoerythrose 4-phosphate + Phosphoenolpyruvate + H2O <=> AminoDAHP + Orthophosphate
- MetaCyc RXN-9584: 1-deoxy-1-imino-D-erythrose 4-phosphate + phosphoenolpyruvate + H2O => 4-amino-3,4-dideoxy-D-arabino-heptulosonate 7-phosphate + phosphate
- ModelSEED rxn04444 (phosphoenolpyruvate:imino-D-erythrose-4-phosphate C-(1-carboxyvinyl)transferase (phosphate hydrolysing, 2-carboxy-2-oxoethyl-forming); R06591): H2O + Phosphoenolpyruvate + Iminoerythrose 4-phosphate = Phosphate + AminoDAHP
